Pathway figure: Core metabolism of C
Paper: Probing the core metabolism of Cereibacter sphaeroides by transposon mutagenesis. Birgit E. Alber, et al. J Bacteriol. 2025 Nov;207(11). PMC12632250, F1
Automatic matches of the figure's words to Homo sapiens gene names (unchecked): C3, C2, C5

Caption: The core metabolism of C. sphaeroides. Entry points into central carbon metabolism for different carbon substrates (filled boxes) are indicated, based on genome annotation or experimental results. Precursor metabolites are highlighted in white boxes and are central carbon intermediates that provide carbon for biosynthesis pathways. Filled black dots indicate known central carbon intermediates. Oxidants and reductants are not considered; however, the requirement at each step can be inferred by the change in the total oxidation state of the carbon. The broken arrow for the conversion of butyrate indicates that the entry point into central carbon metabolism is not known. Genetic evidence for a so-called oxidative route (dotted line) for the conversion of 3-hydroxypropionate to acetyl-CoA and CO2 via malonate semialdehyde is presented in this study. A so-called reductive route from 3-hydroxypropionate and bicarbonate to succinyl-CoA has been described previously (5, 6). For C. sphaeroides, there are two possibilities to connect C4- to C3-pools: either from oxaloacetate to phosphoenolpyruvate (via PEP carboxykinase) or from L-malate to pyruvate (via malic enzyme). PHB, polyhydroxybutyrate; CBB cycle, Calvin Benson-Bassham cycle
